Left side:
- triacetate lactone: CHEBI:16458; formula C6H6O3, charge 0; SMILES Cc1cc(O)cc(=O)o1
- (2E,6E,10E)-geranylgeranyl diphosphate [2-trans,6-trans,10-trans-geranylgeranyl diphosphate(3−)]: CHEBI:58756; formula C20H33O7P2, charge -3; SMILES CC(C)=CCC/C(C)=C/CC/C(C)=C/CC/C(C)=C/COP(=O)([O-])OP(=O)([O-])[O-]
Right side:
- (2E,6E,10E)-geranylgeranyl-triacetate lactone [2-trans,6-trans,10-trans-geranylgeranyl-triacetate lactone]: CHEBI:231737; formula C26H38O3, charge 0; SMILES CC(C)=CCC/C(C)=C/CC/C(C)=C/CC/C(C)=C/Cc1c(O)cc(C)oc1=O
- diphosphate [diphosphate(3−)]: CHEBI:33019; formula HO7P2, charge -3; SMILES O=P([O-])([O-])OP(=O)([O-])O
Reaction SMILES (left to right): CC1=CC(O)=CC(=O)O1.CC(C)=CCC/C(C)=C/CC/C(C)=C/CC/C(C)=C/COP(=O)([O-])OP(=O)([O-])[O-]>>CC(C)=CCC/C(C)=C/CC/C(C)=C/CC/C(C)=C/CC1=C(O)C=C(C)OC1=O.O=P([O-])([O-])OP(=O)([O-])O
Status: approved, chemically balanced.

Enzymes curated in Swiss-Prot (1 proteins, 1 organisms):
- Aspergillus fumigatus (strain ATCC MYA-4609 / CBS 101355 / FGSC A1100 / Af293) (Neosartorya fumigata): spyF, Polyprenyl transferase spyF (Q4WBI5; physiological direction left-to-right; experimental; PMID:37860661)

Literature: PMID:37860661

These participants make up RHEA:80863: triacetate lactone + (2E,6E,10E)-geranylgeranyl diphosphate = (2E,6E,10E)-geranylgeranyl-triacetate lactone + diphosphate
